GDP-4-dehydro-6-deoxy-alpha-D-mannose(2-) (Homo sapiens): relations recorded in Recon X
These relations were computed from reaction records, so a cited paper may support only one of the underlying steps.

GDP-4-dehydro-6-deoxy-alpha-D-mannose(2-) is produced from GDP-alpha-D-mannose(2-).
GDP-4-dehydro-6-deoxy-alpha-D-mannose(2-) is used to produce GDP-L-fucose(2-) [PMID 2428310, 9603974, 10410995].